HDAC11: innate immunity interactions
Curated in InnateDB. Organism: Homo sapiens.

MIR145 interacts with HDAC11 (transcriptional regulation; MIR145 rna, HDAC11 rna). fluorescence technology, epithelial cell, embryonic kidney cell line, PMID 23980205